Pathway figure: Stable Isotopic Tracer Phospholipidomics Reveals Contributions of Key Phospholipid Biosynthetic Pathways to Low Hepatocyte Phosphatidylcholine to Phosphatidylethanolamine Ratio Induced by Free Fatty Acids
Paper: PMC8004269
